afp4 (ZFIN:ZDB-GENE-030131-5217)
GO-CAM causal activity model. Organism: Danio rerio.

Annotated activities:
- afp4 acts causally upstream of or within epiboly [mutant phenotype: PMID 25013380]
- afp4 acts causally upstream of or within dorsal convergence [mutant phenotype: PMID 25013380]